MNXR175128: xenobiotic-transporting ATPase

Reaction: H(+) [side 1] + ADP [side 1] + Antibiotic JI-20B [side 2] + phosphate [side 1] = ATP [side 1] + Antibiotic JI-20B [side 1] + H2O [side 1]
Mass and charge balanced. Transport between compartments.
EC numbers: 3.6.3.44 (Transferred entry: 7.6.2.2)

The same reaction in each source database:
- ModelSEED rxn18826 (xenobiotic-transporting ATPase; 3.6.3.44-RXN.ce.metaexp.CPD-14210_CPD-14210; ATP phosphohydrolase (steroid-exporting); ATP phosphohydrolase (xenobiotic-exporting); MDR protein; P-glycoprotein; PDR protein; multidrug-resistance protein; pleiotropic-drug-resistance protein; steroid-transporting ATPase): H2O [inside] + ATP [inside] + JI-20B [inside] = ADP [inside] + Phosphate [inside] + H+ [inside] + JI-20B [outside]
